1,4-bisdesoxyquinocetone
Sus scrofa, Comparative Toxicogenomics Database, MeSH C581286

1,4-bisdesoxyquinocetone results in increased expression of mRNA:
- ACE, AGTR2 (PMID 26296292)

Effects on cell and tissue processes:
- 1,4-bisdesoxyquinocetone results in increased positive regulation of necrotic cell death, in Adrenal Cortex, Cells, Cultured (PMID 26296292)
